RHEA:34559: 1-deoxy-11beta-hydroxypentalenate dehydrogenase

Enzyme classification: EC 1.1.1.340, 1-deoxy-11beta-hydroxypentalenate dehydrogenase
Equation: 1-deoxy-11beta-hydroxypentalenate + NAD(+) = 1-deoxy-11-oxopentalenate + NADH + H(+)
Left side:
- 1-deoxy-11beta-hydroxypentalenate [1-deoxy-11β-hydroxypentalenate]: CHEBI:70779; formula C15H21O3, charge -1; SMILES C[C@@H]1[C@H](O)C[C@H]2C(C(=O)[O-])=C[C@@H]3CC(C)(C)C[C@]312
- NAD(+) [NAD(1−)]: CHEBI:57540; formula C21H26N7O14P2, charge -1; SMILES NC(=O)c1ccc[n+]([C@@H]2O[C@H](COP(=O)([O-])OP(=O)([O-])OC[C@H]3O[C@@H](n4cnc5c(N)ncnc54)[C@H](O)[C@@H]3O)[C@@H](O)[C@H]2O)c1
Right side:
- 1-deoxy-11-oxopentalenate: CHEBI:70780; formula C15H19O3, charge -1; SMILES C[C@@H]1C(=O)C[C@H]2C(C(=O)[O-])=C[C@@H]3CC(C)(C)C[C@]312
- NADH [NADH(2−)]: CHEBI:57945; formula C21H27N7O14P2, charge -2; SMILES NC(=O)C1=CN([C@@H]2O[C@H](COP(=O)([O-])OP(=O)([O-])OC[C@H]3O[C@@H](n4cnc5c(N)ncnc54)[C@H](O)[C@@H]3O)[C@@H](O)[C@H]2O)C=CC1
- H(+) [hydron]: CHEBI:15378; formula H, charge 1; SMILES [H+]
Reaction SMILES (left to right): [H][C@@]12C[C@@H](O)[C@@H](C)[C@@]13CC(C)(C)C[C@@]3([H])/C=C\2C(=O)[O-].NC(=O)C1=CC=C[N+]([C@@H]2O[C@H](COP(=O)([O-])OP(=O)([O-])OC[C@H]3O[C@@H](N4C=NC5=C4N=CN=C5N)[C@H](O)[C@@H]3O)[C@@H](O)[C@H]2O)=C1>>[H][C@@]12CC(=O)[C@@H](C)[C@@]13CC(C)(C)C[C@@]3([H])/C=C\2C(=O)[O-].NC(=O)C1=CN([C@@H]2O[C@H](COP(=O)([O-])OP(=O)([O-])OC[C@H]3O[C@@H](N4C=NC5=C4N=CN=C5N)[C@H](O)[C@@H]3O)[C@@H](O)[C@H]2O)C=CC1.[H+]
Status: approved, chemically balanced.
Cross-references: MetaCyc RXN-12658; KEGG R10156

Enzymes curated in Swiss-Prot (3 proteins, 3 organisms):
- Streptomyces avermitilis (strain ATCC 31267 / DSM 46492 / JCM 5070 / NBRC 14893 / NCIMB 12804 / NRRL 8165 / MA-4680): ptlF, 1-deoxy-11-beta-hydroxypentalenate dehydrogenase (Q82IY9; experimental; PMID:17178094)
- Streptomyces arenae: pntF, 1-deoxy-11-beta-hydroxypentalenate dehydrogenase (E3VWI6)
- Streptomyces exfoliatus (Streptomyces hydrogenans): penF, 1-deoxy-11-beta-hydroxypentalenate dehydrogenase (E3VWK2)

Literature: PMID:17178094
